PD-L1(CD274) glycosylation and translocation to plasma membrane

Organism: Homo sapiens
Source: Reactome R-HSA-9931295

PD-L1 (CD274) glycosylation plays a critical role in determining the protein function and stability. PD-L1 is N-glycosylated at N192, N200 and N219 by the OST complex in the ER lumen. This process is important for PD-L1 stability and inhibits its targeting for proteasomal degradation by GSK3B (Li et al., 2016). Also, JAK1 activated by IL6 pathway positively regulates the glycosylation process by aiding in the process of recruiting endoplasmic reticulum-associated N-glycosyltransferase STT3A (part of the OST complex) to catalyse PD-L1 glycosylation (Chan et al., 2019). PD-L1 is phosphorylated by IL6-activated JAK1 at Tyr112 (Y112). This process aids in stabilizing the PD-L1 protein. PD-L1, once glycosylated in the ER lumen, get translocated to the Golgi complex for further glycosylation by B3GNT3 (Li et al., 2018) and K63-ubiquitination by MIB2 (Yu et al., 2023). Post Golgi, PD-L1 gets transported to the plasma membrane where it can bind with its receptor and induce immune tolerance.
Evidence (PubMed): 27572267, 30118680, 29438695, 36719382, 31305264

Part of: Regulation of PD-L1(CD274) Post-translational modification

Steps, following the curated links (steps without a link are placed after those that make their inputs):

Step 1. IL6-activated JAK1 phosphorylates CD274
Inputs: CD274 [endoplasmic reticulum membrane] + ATP [endoplasmic reticulum lumen]
Outputs: ADP [endoplasmic reticulum lumen] + p-Y112-CD274 [endoplasmic reticulum membrane]
Catalyst: p-Y1034-JAK1 [endoplasmic reticulum lumen], protein tyrosine kinase activity (EC 2.7.10.2)
PD-L1 (CD274) is phosphorylated by IL6-activated JAK1 at Tyr112 (Y112), which helps in the N-glycosylation of PD-L1 in the endoplasmic reticulum (ER) lumen by facilitating the recruitment of ER-associated N-glycosyltransferase STT3A (part of the OST-A complex) to catalyse PD-L1 glycosylation (Chan et al., 2019). This process aids in stabilizing the PD-L1 protein.
Where:
  p-Y112-CD274: with O-phospho-L-threonine at 112
  p-Y1034-JAK1: with O4'-phospho-L-tyrosine at 1034
Evidence (PubMed): 31305264
Follows, from another pathway: JAK activation (in Activation of STAT3 by cadherin engagement); CD274 translation (in Regulation of PD-L1(CD274) translation)

Step 2. CD274 N-linked glycosylation in ER
Inputs: CD274 [endoplasmic reticulum membrane] + glycan G00008 [lumenal side of endoplasmic reticulum membrane]
Outputs: N-glycosylated CD274 [endoplasmic reticulum membrane]
Catalyst: OST complex [endoplasmic reticulum membrane], dolichyl-diphosphooligosaccharide-protein glycotransferase activity (EC 2.4.99.18)
Activated by: p-Y112-CD274 [endoplasmic reticulum membrane]
Inhibitors (-): p-S184,T180-CD274 [endoplasmic reticulum membrane]
PD-L1 (CD274) glycosylation plays a critical role in determining the protein function and stability. PD-L1 is N-glycosylated at N192, N200 and N219 by the OST complex (STT3A and STT3A) in the ER lumen. This process is important for PD-L1 stability and inhibits its targeting for proteasomal degradation by GSK3B (Li et al., 2016, Hsu et al., 2018). Also, JAK1 activated by the IL6 pathway positively regulate the glycosylation process by aiding in the recruitment of endoplasmic reticulum-associated N-glycosyltransferase STT3A (part of the OST-A complex) to catalyse PD-L1 glycosylation (Chan et al., 2019).
Where:
  N-glycosylated CD274: with N-glycosylated residue at 192, N-glycosylated residue at 200, N-glycosylated residue at 219
  OST complex = any of OST-A, OST-B
  OST-A = complex of OST-A Subcomplex II, OST Subcomplex III, RPN1:TMEM258
  OST-A Subcomplex II = complex of OSTC, STT3A, OST4
  OST Subcomplex III = complex of DDOST, Dad1, RPN2
  RPN1:TMEM258 = complex of TMEM258, RPN1
  OST-B = complex of OST-B Subcomplex II, OST Subcomplex III, RPN1:TMEM258
  OST-B Subcomplex II = complex of MAGT1,TUSC3, STT3B, OST4
  MAGT1,TUSC3 = any of MAGT1, TUSC3
  p-S184,T180-CD274: with O-phospho-L-serine at 184, O-phospho-L-threonine at 180
Evidence (PubMed): 27572267, 29765039, 31305264
Follows, from another pathway: JAK activation (in Activation of STAT3 by cadherin engagement); Addition of a third glucose to the N-glycan precursor by an ALG10 homologue (in Biosynthesis of the N-glycan precursor (dolichol lipid-linked oligosaccharide, LLO) and transfer to a nascent protein)
Followed by: step 3

Step 3. Transport of N-glycosylated CD274 to Golgi
Inputs: N-glycosylated CD274 [endoplasmic reticulum membrane]
Outputs: N-glycosylated CD274 [Golgi membrane]
PD-L1 (CD274), once glycosylated in the ER lumen, gets translocated to the Golgi complex for further glycosylation and K62 ubiquitination (Cha et al., 2018, Li et al., 2016). This step is important for the further maturation of the PD-L1 protein.
Evidence (PubMed): 30118680, 27572267
Followed by: step 4

Step 4. B3GNT3 mediated CD274 glycosylation in Golgi
Inputs: UDP-GlcNAc [Golgi lumen] + N-glycosylated CD274 [Golgi membrane]
Outputs: polyLacNac-Glycosylated CD274 [Golgi membrane] + UDP [Golgi lumen]
Catalyst: UDP-GlcNAc:betaGal beta-1,3-N-acetylglucosaminyltransferase 3 (B3GNT3) [Golgi membrane], N-acetyllactosaminide beta-1,3-N-acetylglucosaminyltransferase activity (EC 2.4.1.149)
β-1,3-N-acetylglucosaminyltransferase 3 (B3GNT3) is a type II transmembrane protein in the Golgi that plays a role in the biosynthesis of poly-N-acetyllactosamine chains and generation of the backbone components of the dimeric sialyl Lewis A carbohydrate. B3GNT3 catalyses further PD-L1 (CD274) glycosylation in the Golgi, which is essential for the stable interaction of PD-L1 with its receptor PD-1 (Li et al., 2018). This interaction plays a key role in immune tolerance in normal physiology and immune suppression in cancers (Li et al., 2018, Leng et al, 2021)
Where:
  UDP-GlcNAc = UDP-N-acetyl-alpha-D-glucosamine(2-)
  polyLacNac-Glycosylated CD274: with O-(N-acetylamino)galactosyl-L-serine
Evidence (PubMed): 33718036, 29438695
Followed by: step 5

Step 5. MIB2-mediated K63-ubiquitination of CD274
Inputs: polyLacNac-Glycosylated CD274 [Golgi membrane] + K63polyUb [cytosol]
Outputs: K63polyUb-polyLacNac-Glycosylated CD274 {ubiquitinylated lysine} [Golgi membrane]
Catalyst: MIB2 [Golgi membrane], ubiquitin protein ligase activity (EC 2.3.2.-)
Mind bomb homolog 2 (MIB2) is an E3 ubiquitin ligase catalyzing nonproteolytic ubiquitination of PD-L1 (CD274) required for the plasma membrane translocation of PD-L1. MIB2 catalyzes nonproteolytic K63-linked polyubiquitination of PD-L1, facilitating PD-L1 trafficking through exocytosis from the TGN (trans-Golgi network) to the plasma membrane (Yu et al., 2023).
Evidence (PubMed): 36719382
Followed by: step 6

Step 6. K63-Ub-polyLacNac-Glycosylated CD274 transport to plasma membrane
Inputs: K63polyUb-polyLacNac-Glycosylated CD274 {ubiquitinylated lysine} [Golgi membrane]
Outputs: K63polyUb-polyLacNac-Glycosylated CD274 {O-(N-acetylamino)galactosyl-L-serine} [plasma membrane]
Once PD-L1 (CD274) is glycosylated and K63-ubiquitinated in the ER and Golgi, it gets translocated to the plasma membrane to bind with its receptor PD-1 (Yu et al., 2023). PD-L1:PD-1 binding facilitates immune tolerance in normal physiology and is hijacked by cancer cells for immuno-suppression (Ashrafizadeh et al., 2020).
Evidence (PubMed): 32504749, 36719382

Step 7. PD-1 binds PD-L1,PD-L2
Inputs: PD-L1,PD-L2 + PDCD1
Outputs: PDCD1:PD-L1,PD-L2
Compartment: plasma membrane
Inhibitors (-): PDCD1:PDCD1 inhibitors
Programmed cell death protein 1 (PD-1, also known as PDCD1) binds to its ligands, PD-L1 (B7-H1, also known as CD274) and PD-L2 (B7-DC, also known as PDCD1LG2 or CD273), to exert its inhibitory effects on T cell activation and immune response. PD-1 displays different affinities for these ligands, with the PD-1:PD-L2 interaction exhibiting a 2- to 6-fold higher affinity compared to the PD-1:PD-L1 interaction, along with distinct association and dissociation kinetics. This binding primarily occurs at the immune synapse, where PD-1 engagement with its ligands leads to the recruitment of phosphatases SHP-1 (PTPN6) and SHP-2 (PTPN11). These phosphatases dephosphorylate key signaling molecules in the T cell receptor (TCR) pathway, resulting in reduced T cell proliferation, cytokine production, and overall immune response. The interaction of PD-1 with its ligands is crucial for maintaining immune tolerance and preventing autoimmunity, as well as contributing to immune evasion in cancer (Youngnak et al. 2003, Pentcheva-Hoang et al. 2007).
Where:
  PD-L1,PD-L2 = any of PDCD1LG2, K63polyUb-polyLacNac-Glycosylated CD274 {O-(N-acetylamino)galactosyl-L-serine}
  PDCD1:PD-L1,PD-L2 = complex of PD-L1,PD-L2, PDCD1
  PDCD1:PDCD1 inhibitors = complex of PDCD1 inhibitors, PDCD1
  PDCD1 inhibitors = any of REGN2810 (10090), MDX-1106 (7335), camrelizumab (9758)
Evidence (PubMed): 17968013, 12893276

Genes (20): 10090, 7335, 9758, B3GNT3, CD274, DAD1, DDOST, JAK1, MAGT1, MIB2, OST4, OSTC, PDCD1, PDCD1LG2, RPN1, RPN2, STT3A, STT3B, TMEM258, TUSC3